Causal activity model. Organism: Saccharomyces cerevisiae S288C.

1. carnitine O-acetyltransferase activity, enabled by CAT2 [GO_REF:0000123]
   (R)-carnitine + acetyl-CoA(4-) => coenzyme A(4-) + O-acetyl-L-carnitine [GO_REF:0000123]
   occurs in: cytosol [GO_REF:0000123]
   part of: carnitine shuttle [GO_REF:0000123]
   provides input for step 4 (CAT2 carnitine O-acetyltransferase activity) [GO_REF:0000123]

2. carnitine O-acetyltransferase activity, enabled by YAT1 [GO_REF:0000123]
   (R)-carnitine + acetyl-CoA(4-) => coenzyme A(4-) + O-acetyl-L-carnitine [GO_REF:0000123]
   occurs in: cytosol [GO_REF:0000123]
   part of: carnitine shuttle [GO_REF:0000123]
   provides input for step 4 (CAT2 carnitine O-acetyltransferase activity) [GO_REF:0000123]

3. carnitine O-acetyltransferase activity, enabled by YAT2 [GO_REF:0000123]
   (R)-carnitine + acetyl-CoA(4-) => coenzyme A(4-) + O-acetyl-L-carnitine [GO_REF:0000123]
   occurs in: cytosol [GO_REF:0000123]
   part of: carnitine shuttle [GO_REF:0000123]
   provides input for step 4 (CAT2 carnitine O-acetyltransferase activity) [GO_REF:0000123]

4. carnitine O-acetyltransferase activity, enabled by CAT2 [GO_REF:0000123]
   coenzyme A(4-) + O-acetyl-L-carnitine => (R)-carnitine + acetyl-CoA(4-) [GO_REF:0000123]
   part of: carnitine shuttle [GO_REF:0000123]

Gene products: CAT2, YAT1, YAT2

Model: carnitine shuttle